Kinetic measurements of one enzymatic reaction
Solanum lycopersicum: leucyl aminopeptidase (EC 3.4.11.1), LAPA1 (Q10712). Source: Specificity of the wound-induced leucine aminopeptidase (LAP-A) of tomato activity on dipeptide and tripeptide substrates (PMID 10672029).
  forward direction; activated by Mn2+; rate law Michaelis-Menten; recombinant; pH 9.2, 37 °C; kcat 181 s^-1, Km(Gly-Gly) 0.0112 ± 0.0007 M, Vmax 0.001422 ± 0.00016 mol s^-1 g^-1, concentration(Mn2+) 0.005 M, concentration(Gly-Gly) 0.0005 to 0.008 M

Reaction: H2O + Gly-Gly <-> 2 Glycine (SABIO-RK)